3-guanidinopropionase proclavaminic acid amidino hydrolase, PAH; proclavaminate amidino hydrolase; AUH; agmatine ureohydrolase (gpuA, PA0288)

Organism: Pseudomonas aeruginosa PAO1
Location: Cytoplasmic
Specific function: hydrolase activity, acting on carbon-nitrogen (but not peptide) bonds, in linear amidines, metal ion binding

Reactions
4-guanidinobutanoate + H2O => urea + 4-aminobutanoate
agmatine + H2O => urea + putrescine
4-guanidinobutanoate + H 2O => urea + 4-aminobutanoate

Gene Ontology
Function: hydrolase activity, acting on carbon-nitrogen (but not peptide) bonds, in linear amidines; metal ion binding